Organism: Burkholderia pseudomallei (strain 1106a)

Sub-pathway: GMP from XMP (L-Gln route)
Step 1 of 1: GMP synthase [glutamine-hydrolyzing], gene guaA (BURPS1106A_2454), UniProt A3NWJ3, EC 6.3.5.2
  XMP + L-glutamine + ATP + H2O = GMP + L-glutamate + AMP + diphosphate + 2 H(+) [RHEA:11680]
  Evidence for the pathway: by sequence model

Pathway: GMP biosynthesis (purine metabolism) in Burkholderia pseudomallei (strain 1106a).
